Level of organisation: Molecular
Cell type: neuron
Component: process chloride channel activity (GO:0005254), object glutamate-gated chloride channel (fruit fly) (PR:Q94900), action increased
Upstream events: Activated, presynaptic neuron 1
Downstream events: Increased, Chloride conductance; Overactivation, NMDARs; Increase, CNS Neural cell death

Name: Activation, Glutamate-gated chloride channels
Key event 1018, AOP-Wiki

Part of:
- Glutamate-gated chloride channel activation leading to neurotransmission inhibition associated mortality (AOP 161, as molecular initiating event)
- Neuron defect induced early behavioral change (AOP 471, as key event)